Gene cluster studied by experiment.
Organism: Rhodopirellula sp. SWK7
Genome: CAWLDL010000001.1, 8246839-8283270
Loci: 
Evidence: RNA-seq, differential gene expression, HPAEC-PAD, SDS-PAGE, para-hydroxybenzoic acid (PAHBAH) assay, reducing-sugar assay, Carbohydrate Polyacrylamide Gel Electrophoresis (C-PAGE), enzyme activity assay 
PMID: 39738071

Genes in order:

CAWLDL010000001_1, 1-2400 (+): CAZyme, GH141
CAWLDL010000001_2, 2784-4610 (+)
CAWLDL010000001_3, 5456-6958 (+)
CAWLDL010000001_4, 7069-8595 (+): CAZyme, GH29
CAWLDL010000001_5, 8727-10568 (+): CAZyme, GH29
CAWLDL010000001_6, 11171-11626 (-)
CAWLDL010000001_7, 11735-11962 (-)
CAWLDL010000001_8, 12167-13903 (+): CAZyme, GH168
CAWLDL010000001_9, 14129-15547 (+)
CAWLDL010000001_10, 15549-17693 (+)
CAWLDL010000001_11, 17871-19727 (+)
CAWLDL010000001_12, 19853-23575 (+): CAZyme, GH29
CAWLDL010000001_13, 23535-23693 (+)
CAWLDL010000001_14, 23725-25338 (+)
CAWLDL010000001_15, 25350-26702 (+): CAZyme, GH168
CAWLDL010000001_16, 26934-28046 (-): CAZyme, GH117
CAWLDL010000001_17, 28399-29019 (+): transcription factor, GerE,DBD-SUPERFAMILY + 0039939
CAWLDL010000001_18, 29275-31242 (+): transporter, TC 1.I.1.1.3
CAWLDL010000001_19, 32433-32741 (+)
CAWLDL010000001_20, 32834-33103 (-)
CAWLDL010000001_21, 33042-33356 (-)
CAWLDL010000001_22, 33413-33622 (+)
CAWLDL010000001_23, 34429-36432 (+): CAZyme, GH95

Together, these records describe fucoidan degradation locus of Rhodopirellula sp. SWK7 (PUL0774).